# PPP1CC (protein phosphatase 1 catalytic subunit gamma)

Organism: Homo sapiens
Source: DEPOD

Protein substrates and sites (48):
- AHCYL1 (adenosylhomocysteinase like 1): Ser-68 LSRSIsQSSTD (in vitro and in vivo); PMID 17635105
- AKT1 (AKT serine/threonine kinase 1): Ser-473 HFPQFsYSASG (in vitro and in vivo); PMID 14633703
- ATM (ATM serine/threonine kinase): Ser-1981 AFEEGsQSTTI (in vitro); PMID 20188555
- AURKA (aurora kinase A): Thr-288 SSRRTtLCGTL (in vitro); PMID 11039908
- AXIN1 (axin 1): Ser-75, Ser-77, Ser-217, Ser-469 YEPEGsASPTP, PEGSAsPTPPY, RTGSEsPKVCS, EENPEsILDEH (in vivo); PMID 17318175
- BAD (BCL2 associated agonist of cell death): Thr-117 SYPAGtEEDEG (in vitro); PMID 22820751
- CAD (carbamoyl-phosphate synthetase 2, aspartate transcarbamylase, and dihydroorotase): Ser-1406, Ser-1859 GGRRLsSFVTK, RIHRAsDPGLP (in vitro); PMID 4092695
- CAMK2A (calcium/calmodulin dependent protein kinase II alpha): Thr-286 MHRQEtVDCLK (in vitro); PMID 9109540
- CAMK2G (calcium/calmodulin dependent protein kinase II gamma): Thr-287 MHRQEtVECLR (in vitro); PMID 18338982
- CASP2 (caspase 2): Ser-135 EYREEsIDDGD (in vitro and in vivo); PMID 19531356
- CDC25C (cell division cycle 25C): Ser-216 LYRSPsMPENL (in vitro); PMID 14592972, 16467385
- CENPE (centromere protein E): Thr-422 RKRRVtWCLGK (in vitro and in vivo); PMID 20691903
- CEP250 (centrosomal protein 250): (in vitro); PMID 10880350
- CSNK1E (casein kinase 1 epsilon): (in vitro); PMID 9430669
- EIF2S1 (eukaryotic translation initiation factor 2 subunit alpha): (in vitro and in vivo); PMID 9694816, 12941928, 21622569, 9023344
- FXYD1 (FXYD domain containing ion transport regulator 1): Ser-88 SIRRLsTRRR- (in vitro); PMID 26668322
- GAD1 (glutamate decarboxylase 1): Thr-91 ARFRRtETDFS (in vitro); PMID 15147202
- GAD2 (glutamate decarboxylase 2): (in vitro); PMID 15147202
- H2AX (H2A.X variant histone): Ser-140 KATQAsQEY-- (in vitro); PMID 12926989
- H3C1 (H3 clustered histone 1): Thr-4, Ser-11, Thr-12, Ser-29 (in vitro and in vivo); PMID 21514157
- IKZF1 (IKAROS family zinc finger 1): (in vitro and in vivo); PMID 19282287
- IRS1 (insulin receptor substrate 1): Ser-789 LRLSSsSGRLR (in vitro); PMID 26702053, 9849961
- MAPT (microtubule associated protein tau): Ser-199, Ser-202, Thr-205, Thr-212, Ser-214, Ser-235, Ser-262, Ser-396, Ser-404, Ser-409 in Isoform Tau-F (Tau-4) RSGYSsPGSPG, YSSPGsPGTPG, PGSPGtPGSRS, GSRSRtPSLPT, RSRTPsLPTPP, RTPPKsPSSAK, KSKIGsTENLK, EIVYKsPVVSG, VSGDTsPRHLS, SPRHLsNVSST (in vitro); PMID 16262633
- MASTL (microtubule associated serine/threonine kinase like): (in vitro); PMID 26396231
- MBP (myelin basic protein): (in vitro); PMID 8617739, 16585947
- NCOR1 (nuclear receptor corepressor 1): (in vivo); PMID 12410313
- NOS3 (nitric oxide synthase 3): Thr-495 ITRKKtFKEVA (in vivo); PMID 19036824
- POLD3 (DNA polymerase delta 3, accessory subunit): (in vitro and in vivo); PMID 18826257
- POLR2A (RNA polymerase II subunit A): multiple multiple (in vitro); PMID 12185079
- PRKCA (protein kinase C alpha): (in vitro); PMID 9675027, 1575696, 8805373
- PRKCD (protein kinase C delta): Thr-507, Ser-645, Ser-664 ESRAStFCGTP, EKARLsYSDKN, AFAGFsFVNPK (in vitro); PMID 11959144
- PRKD1 (protein kinase D1): (in vitro); PMID 9507012
- PTK2 (protein tyrosine kinase 2): Ser-722 RPGYPsPRSSE (in vitro); PMID 15975092, 11513739
- PTPN7 (protein tyrosine phosphatase non-receptor type 7): Ser-44 QERRGsNVALM (in vitro); PMID 14613483
- RAF1 (Raf-1 proto-oncogene, serine/threonine kinase): (in vitro); PMID 7604263
- RB1 (RB transcriptional corepressor 1): (in vitro); PMID 8380224, 8380637
- RYR1 (ryanodine receptor 1): (in vitro); PMID 9922179
- RYR2 (ryanodine receptor 2): Ser-2808, Ser-2814 RTRRIsQTSQV; QTSQVsVDAAH (in vitro and in vivo); PMID 18755143
- SF3B1 (splicing factor 3b subunit 1): (in vitro and in vivo); PMID 18842582
- SMO (smoothened, frizzled class receptor): (in vitro); PMID 21730325
- SRSF10 (serine and arginine rich splicing factor 10): (in vitro); PMID 17936706
- STK3 (serine/threonine kinase 3): Thr-180 MAKRNtVIGTP (in vitro); PMID 21199877
- STK4 (serine/threonine kinase 4): Thr-183 MAKRNtVIGTP (in vitro); PMID 21199877
- TGFBR1 (transforming growth factor beta receptor 1): (in vitro); PMID 14718519
- TNNI3 (troponin I3, cardiac type): Ser-23, Ser-24 PVRRRsSANYR, VRRRSsANYRA (in vitro); PMID 16585947
- TNNT2 (troponin T2, cardiac type): Thr-204, Ser-208, Thr-294 QKQAQtERKSG, QTERKsGKRQT, GKAKVtGRWK- (in vitro); PMID 16585947
- TP53 (tumor protein p53): Ser-15, Ser-37 VEPPLsQETFS, LSPLPsQAMDD (in vitro and in vivo); PMID 15178317, 16501611
- TTK (TTK protein kinase): Thr-676 MQPDTtSVVKD (in vitro and in vivo); PMID 28463114
